One subsystem of iEcHS_1320, a genome-scale metabolic model of Escherichia coli HS: 16 reactions and 15 genes.

1. Dihydroxy-acid dehydratase (2,3-dihydroxy-3-methylbutanoate), EC 4.2.1.9
   (R)-2,3-Dihydroxy-3-methylbutanoate -> 3-Methyl-2-oxobutanoate + H2O  (cytosol)
   Genes: ilvD

2. 2-isopropylmalate synthase, EC 2.3.3.13
   3-Methyl-2-oxobutanoate + Acetyl-CoA + H2O -> 3-Carboxy-3-hydroxy-4-methylpentanoate + CoA + H+  (cytosol)
   Genes: leuA

3. 2-isopropylmalate hydratase, EC 4.2.1.33
   2-Isopropylmaleate + H2O <-> 3-Carboxy-3-hydroxy-4-methylpentanoate  (cytosol)
   Genes: leuD and leuC

4. Valine transaminase, EC 2.6.1.42, 2.6.1.6
   2-Oxoglutarate + L-Valine <-> 3-Methyl-2-oxobutanoate + L-Glutamate  (cytosol)
   Genes: ilvE

5. Valine-pyruvate aminotransferase, EC 2.6.1.66
   3-Methyl-2-oxobutanoate + L-Alanine <-> Pyruvate + L-Valine  (cytosol)
   Genes: EcHS_A3775

6. 2-aceto-2-hydroxybutanoate synthase, EC 2.2.1.6
   2-Oxobutanoate + H+ + Pyruvate -> (S)-2-Aceto-2-hydroxybutanoate + CO2  (cytosol)
   Genes: (ilvN and ilvB) or (ilvI and ilvH)

7. Ketol-acid reductoisomerase (2-Acetolactate), EC 1.1.1.86
   (S)-2-Aceto-2-hydroxybutanoate + H+ + NADPH <-> (R)-2,3-Dihydroxy-3-methylpentanoate + NADP+  (cytosol)
   Genes: ilvC

8. Dihydroxy-acid dehydratase (2,3-dihydroxy-3-methylpentanoate), EC 4.2.1.9
   (R)-2,3-Dihydroxy-3-methylpentanoate -> (S)-3-Methyl-2-oxopentanoate + H2O  (cytosol)
   Genes: ilvD

9. Isoleucine transaminase, EC 2.6.1.42
   2-Oxoglutarate + L-Isoleucine <-> (S)-3-Methyl-2-oxopentanoate + L-Glutamate  (cytosol)
   Genes: ilvE

10. Leucine transaminase (irreversible), EC 2.6.1.42, 2.6.1.6, 2.6.1.67
   4-Methyl-2-oxopentanoate + L-Glutamate -> 2-Oxoglutarate + L-Leucine  (cytosol)
   Genes: ilvE or tyrB

11. Acetolactate synthase, EC 2.2.1.6
   H+ + 2 Pyruvate -> (S)-2-Acetolactate + CO2  (cytosol)
   Genes: (ilvN and ilvB) or (ilvI and ilvH)

12. Ketol-acid reductoisomerase (2,3-dihydroxy-3-methylbutanoate), EC 1.1.1.86, 1.1.1.383
   (R)-2,3-Dihydroxy-3-methylbutanoate + NADP+ <-> (S)-2-Acetolactate + H+ + NADPH  (cytosol)
   Genes: ilvC

13. 3-isopropylmalate dehydrogenase, EC 1.1.1.85
   3-Carboxy-2-hydroxy-4-methylpentanoate + NAD+ -> 3-Carboxy-4-methyl-2-oxopentanoate + H+ + NADH  (cytosol)
   Genes: leuB

14. 2-Oxo-4-methyl-3-carboxypentanoate decarboxylation, EC 1.1.1.85
   3-Carboxy-4-methyl-2-oxopentanoate + H+ -> 4-Methyl-2-oxopentanoate + CO2  (cytosol)
   Genes: none (spontaneous)

15. 3-isopropylmalate dehydratase, EC 4.2.1.33
   3-Carboxy-2-hydroxy-4-methylpentanoate <-> 2-Isopropylmaleate + H2O  (cytosol)
   Genes: leuD and leuC

16. L-threonine deaminase, EC 4.3.1.19
   L-Threonine -> 2-Oxobutanoate + Ammonium  (cytosol)
   Genes: tdcB or ilvA

Genes: ilvN, ilvB, ilvI, ilvH, ilvD, ilvC, ilvE, tyrB, leuB, leuD, leuC, leuA, tdcB, ilvA, EcHS_A3775

Subsystem: Valine, Leucine, and Isoleucine Metabolism